5-(1-(3-fluorophenyl)-1H-pyrazol-4-yl)-2H-tetrazole
Homo sapiens, Comparative Toxicogenomics Database, MeSH C585652

Effects on cell and tissue processes:
- 5-(1-(3-fluorophenyl)-1H-pyrazol-4-yl)-2H-tetrazole results in increased cellular response to DNA damage stimulus, in Hep G2 Cells (PMID 28890382)
- 5-(1-(3-fluorophenyl)-1H-pyrazol-4-yl)-2H-tetrazole results in increased micronucleus organization, in Hep G2 Cells (PMID 28890382)
